MNXR132519: DNA-(apurinic or apyrimidinic site) lyase

Reaction: 5,6-dihydroxycytosine + DNA = DNA containing 5,6-dihydroxycytosine
Not balanced or not checked.
Compounds:
- 5,6-dihydroxycytosine (MNXM1100930; metacycM:CPD-18019), C4H5N3O3, charge 0, SMILES NC1=NC(=O)NC(O)=C1O
- DNA (MNXM634; keggC:C00039), C15H25O13P2*3, charge 0, SMILES [*][C@H]1C[C@H](OP(=O)(O)OC[C@H]2O[C@@H]([*])C[C@@H]2OP(=O)(O)OC[C@H]2O[C@@H]([*])C[C@@H]2O)[C@@H](CO)O1
- DNA containing 5,6-dihydroxycytosine (MNXM167652; sabiorkM:29693)
EC numbers: 4.2.99.18 (DNA-(apurinic or apyrimidinic site) lyase)

The same reaction in each source database:
- SABIO-RK 13987: DNA containing 5,6-dihydroxycytosine = DNA + 5,6-Dihydroxycytosine
